The defense signaling pathway in response to M
Quantitative Proteomic Analysis Provides Insights into Rice Defense Mechanisms against Magnaporthe oryzae. Siyuan Lin, et al. Int J Mol Sci. 2018 Jul;19(7):1950. PMC6073306, F5

The defense signaling pathway in response to M. oryzae in rice. Critical components involved in the SA, JA, and ET signaling pathways are analyzed by real-time PCR. Rectangles indicate genes or proteins; ovals indicate chemical compounds, red ovals indicate phytohormones. The chart with different colors indicates the expression of indicated genes at the indicated time points by Guy11 infection or JS153 infection.
